Caption: The proposed model of nitrogen metabolic rearrangement under salt stress. The downregulation of P-II nitrogen sensing protein under salt stress would increase nitrite uptake and nitrogen metabolism. The decreasing of ribosome subunits L10a, P1a, S2 and S18 under salt stress would limit the protein synthesis, and most of the accumulated amino acids would be used as compatible solute rather than component of protein. On the other hand, the salt stress would limit the degradation of protein by decreasing 19S regulatory particle subunits Rpt4 and Rpn9, and necessary protein level could be maintained during most of the amino acids were used as the compatible solute. In the diagram, green indicates the proteins that were downregulated, real line indicates the enhanced pathway, and broken lines indicate the weaken pathway.
Paper: Rearrangement of nitrogen metabolism in rice (Oryza sativa L.) under salt stress. Jianwen Xu, et al. Plant Signal Behav. 2016 Mar;11(3):e1138194. PMC4883850, F4
Pathway figure: The proposed model of nitrogen metabolic rearrangement under salt stress
